Automatic matches of the figure's words to Homo sapiens gene names (unchecked): KEAP1, BACH1, IRF3

Caption: Model of action of lucidone against DENV replication Lucidone induces Nrf2-mediated HO-1 signaling pathway against DENV replication through the inhibition of NS2B/3 protease activity and the induction of antiviral IFN response, ultimately extending the life-span of DENV-infected mice.
Paper: Lucidone suppresses dengue viral replication through the induction of heme oxygenase-1. Wei-Chun Chen, et al. Virulence. 2018;9(1):588-603. PMC5955471, F9
Pathway figure: Lucidone suppresses dengue viral replication through the induction of heme oxygenase-1
